MNXR184182: reaction in the MetaNetX namespace

Reaction: (S)-3-acetyloctanal (MNXM146335) + L-Amino-Acids (MNXM527727) = 2-Methyl-3-n-amyl-dihydropyrrole (MNXM147731) + 2-Oxo acid (MNXM730326) + H2O (WATER)
Not balanced or not checked.

The same reaction in each source database:
- ModelSEED rxn41676: L-Amino-Acids + (S)-3-acetyloctanal = H2O + 2-Oxo acid + 2-methyl-3-pentyl-4,5-dihydro-3H-pyrrole
